# Ral guanine nucleotide dissociation stimulator-like 1 (gene RGL1, UniProt Q9NZL6, HMDBP11477, locus 1q25.3); also called RalGDS-like 1

Organism: Homo sapiens
General function: Involved in signal transduction
Specific function: Probable guanine nucleotide exchange factor
Domains: RA (PF00788), RasGEF (PF00617), RasGEF_N (PF00618)

## Associated metabolites
Guanosine triphosphate; Guanosine diphosphate; Guanosine monophosphate

## Gene Ontology
Component: cell part; intracellular
Function: nucleoside-triphosphatase regulator activity; gtpase regulator activity; guanyl-nucleotide exchange factor activity; enzyme regulator activity
Process: regulation of cell communication; biological regulation; regulation of biological process; regulation of small gtpase mediated signal transduction; regulation of signal transduction; small gtpase mediated signal transduction; intracellular signal transduction; regulation of cellular process; signal transduction

## References
PMID 16710414, PMID 18187866, PMID 17974005, PMID 16959974, PMID 10231032, PMID 10760592